A lipid-related gene of Escherichia coli K-12 (LIPID MAPS Proteome Database).

Domains: SCP2 sterol-binding domain; UCP025550_lipid_carrier

This is yhbT, SCP-2 sterol transfer family protein (Escherichia coli K-12).